L-isoleucine biosynthesis in Geobacillus kaustophilus (strain HTA426)

Class: Amino-acid biosynthesis

Sub-pathway: L-isoleucine from 2-oxobutanoate
Step 2 of 4: Ketol-acid reductoisomerase (NADP(+)), gene ilvC (GK2659), UniProt Q5KWJ2, EC 1.1.1.86
  (2R)-2,3-dihydroxy-3-methylbutanoate + NADP(+) = (2S)-2-acetolactate + NADPH + H(+) [RHEA:22068]
  (2R,3R)-2,3-dihydroxy-3-methylpentanoate + NADP(+) = (S)-2-ethyl-2-hydroxy-3-oxobutanoate + NADPH + H(+) [RHEA:13493]
  Cofactors: Mg(2+)
  Evidence for the pathway: by sequence model
Step 3 of 4: Dihydroxy-acid dehydratase, gene ilvD (GK2046), UniProt Q5KYA5, EC 4.2.1.9
  (2R)-2,3-dihydroxy-3-methylbutanoate => 3-methyl-2-oxobutanoate + H2O [RHEA:24809]
  (2R,3R)-2,3-dihydroxy-3-methylpentanoate => (S)-3-methyl-2-oxopentanoate + H2O [RHEA:27694]
  Cofactors: [2Fe-2S] cluster, Mg(2+)
  Evidence for the pathway: by sequence model
